# hsa-miR-543

Organism: Homo sapiens
Source: miRTarBase
Content: experimentally tested microRNA to target interactions; genes are those of the organism named

Repressed targets with strong evidence (12):
- FBXO11 (F-box protein 11): Immunohistochemistry, In situ hybridization, Luciferase reporter assay, qRT-PCR, Western blot; PMID 27911265
- HMGA2 (high mobility group AT-hook 2): Immunohistochemistry, Luciferase reporter assay, qRT-PCR, Western blot (site CUCAAUACUACCUCUGAAUGUUA, CUCAAUACUACCUCUGTTCGUUA); PMID 26968810
- KLF6 (KLF transcription factor 6): Luciferase reporter assay, Western blotting, qRT-PCR; PMID 33042458
- KRAS (KRas proto-oncogene, GTPase): Immunohistochemistry, Luciferase reporter assay, qRT-PCR, Western blot (site GUUGCGCUGACCUAGGAAUGUUG, GUUGCGCUGACCUAGGATUAAUG); PMID 26968810
- MAPK1 (mitogen-activated protein kinase 1): Luciferase reporter assay, qRT-PCR, Western blotting; PMID 34257616
- MMP7 (matrix metallopeptidase 7): ELISA, Luciferase reporter assay, qRT-PCR, Western blot; PMID 26402225
- MTA1 (metastasis associated 1): Immunohistochemistry, Luciferase reporter assay, qRT-PCR, Western blot (site UGUAACUUACACCUGGAAUGUUA, UGUAACUUACACCUGGATCAUUA); PMID 26968810
- NOS3 (nitric oxide synthase 3): Luciferase reporter assay, qRT-PCR; PMID 26647850
- PTK2 (protein tyrosine kinase 2): Luciferase reporter assay, Western blot; PMID 24699721
- SIRT1 (sirtuin 1): Luciferase reporter assay, qRT-PCR, Western blot (site 5'UUAGCAUGUCAAAAUGAAUGUUU3', 5'UUCAAAAAGCCAUCGGAAUGUUA3'); PMID 26612257
- STK31 (serine/threonine kinase 31): Luciferase reporter assay, qRT-PCR; PMID 33128354
- TWIST1 (twist family bHLH transcription factor 1): Luciferase reporter assay, Western blot; Luciferase reporter assay, Microarray, qRT-PCR, Western blot (site uuuuuuUG-ACGAAGAAUGUUu); PMID 24699721, 23105110

Weak evidence from HITS-CLIP, PMID 19536157 (11):
- SPDL1 (spindle apparatus coiled-coil protein 1)
- MN1 (MN1 proto-oncogene, transcriptional regulator)
- STX1B (syntaxin 1B)
- ADAMTS17 (ADAM metallopeptidase with thrombospondin type 1 motif 17)
- CENPO (centromere protein O)
- LNX2 (ligand of numb-protein X 2)
- FAM13A (family with sequence similarity 13 member A)
- SIGLEC14 (sialic acid binding Ig like lectin 14)
- EN2 (engrailed homeobox 2)
- TMPRSS4 (transmembrane serine protease 4)
- HEBP2 (heme binding protein 2)

Weak evidence from HITS-CLIP, PMID 23313552 (5):
UBL3, ADAM9, CNEP1R1, SPTY2D1, PDIA6

Weak evidence from HITS-CLIP, PMID 23824327 (11):
- ADD1 (adducin 1)
- AMPD3 (adenosine monophosphate deaminase 3)
- ATXN1L (ataxin 1 like)
- ETS1 (ETS proto-oncogene 1, transcription factor)
- KCNQ5 (potassium voltage-gated channel subfamily Q member 5)
- MLLT6 (MLLT6, PHD finger containing)
- NOTCH2 (notch receptor 2)
- PDF (peptide deformylase, mitochondrial)
- POFUT4 (protein O-fucosyltransferase 4)
- STX7 (syntaxin 7)
- ZNF550 (zinc finger protein 550)

Weak evidence from HITS-CLIP, PMID 24374217 (17):
ANKRD52, CLTC, COL5A1, DNAJC3, EIF4G3, FOS, HAPSTR1, MTCL1, NARS1, PTEN, RAB3IP, REEP4, RUBCN, SIPA1L2, SLC25A19, SYNE2, U2AF1L4

Weak evidence from HITS-CLIP, PMID 27418678 (1):
WDFY3

Weak evidence from PAR-CLIP, PMID 20371350 (7):
GPATCH8, ARL6IP1, MATR3, OTUD1, ZNF711, ATM, EIF4A2

Weak evidence from PAR-CLIP, PMID 21572407 (13):
LIN7C, BACH1, RREB1, GDAP2, MED10, PTPDC1, CSDE1, NCOA7, DDX3X, TNRC6B, FKBP1A, YY1, ZNF99

Weak evidence from PAR-CLIP, PMID 22012620 (4):
FAM3C, KLHL15, NOM1, PHOX2B

Weak evidence from PAR-CLIP, PMID 22100165 (3):
ASCC1, EML6, INO80C

Weak evidence from PAR-CLIP, PMID 22291592 (2):
- FKBP1C (FKBP prolyl isomerase family member 1C)
- GBP4 (guanylate binding protein 4)

Weak evidence from PAR-CLIP, PMID 23446348 (9):
- ARID1B (AT-rich interaction domain 1B)
- ARID3B (AT-rich interaction domain 3B)
- EPS8 (EGFR pathway substrate 8, signaling adaptor)
- GPCPD1 (glycerophosphocholine phosphodiesterase 1)
- MAP3K21 (mitogen-activated protein kinase kinase kinase 21)
- SEPTIN2 (septin 2)
- SHC4 (SHC adaptor protein 4)
- TMEM167A (transmembrane protein 167A)
- ZNF703 (zinc finger protein 703)

Weak evidence from PAR-CLIP, PMID 23592263 (9):
FNDC3A, ITCH, MDM4, MRPS14, NAA50, NDUFB5, PLXND1, PTP4A1, SOCS5

Weak evidence from PAR-CLIP, PMID 24398324 (3):
- CREBBP (CREB binding lysine acetyltransferase)
- NRAS (NRAS proto-oncogene, GTPase)
- RNF6 (ring finger protein 6)

Weak evidence from PAR-CLIP, PMID 26701625 (1):
RHBDD1

Weak evidence from PAR-CLIP, PMID 27292025 (2):
AMD1, MYO18A
